Macrophage role in dengue infection
Interplay between innate immune cells and inflammatory mediators in dengue infection: an evolving therapeutic paradigm. Akrite Mishra, et al. Expert Rev Mol Med. 2025;27(NA). PMC12558635, F7

Macrophage role in dengue infection. A. (a–d) Circulating NS1 interacts with TLR4 expressed on the surface of macrophages, which in turn results in the activation of IRF7. Activated macrophage culminates in secreting TNF-α, IFN-α, IL-1β, IL-6, IL-8, IL-12, CCL3 and CCL5. (e–g) Another pathway by which macrophage gets stimulated is by interacting with CLEC5A with viral components. This interaction results in activation of the NLRP3 inflammasome, which causes IL-1β and IL-18 activation, which is essential for the induction of TH17 cells. (h) Mannose receptor interacts with envelope protein, aiding in viral internalization, which further modulates the immune response. (i) Upon infection, inflammatory cytokines trigger macrophages to express CD163, which, upon proteolytic cleavage, results in the formation of sCD163, a known disease severity marker. B. SGE secreted during blood feeding promotes downregulation of iNOS and pro-inflammatory cytokine expression and upregulation of IL-10; this signalling suppresses M1 macrophage polarization, which assists in the viral evasion mechanism

Text mining of the figure suggests these Homo sapiens genes: CLEC5A, TLR4, SYK, TRAF3, TBK1, IRF7, CD163, NLRP3, CCL5, CCL3
